Reaction: ATP + Diphosphoinositol tetrakisphosphate <-> ADP + Bis(diphospho)-1D-myo-inositol trisphosphate (SABIO-RK)

Homo sapiens: inositol-hexakisphosphate kinase (EC 2.7.4.21), IP6K2 (Q9UHH9). Source: The inositol hexakisphosphate kinase family. Catalytic flexibility and function in yeast vacuole biogenesis (PMID 10827188).
  ATP + Diphosphoinositol tetrakisphosphate => ADP + Bis(diphospho)-1D-myo-inositol trisphosphate